Reaction: H+ + NADPH + O2 + 4-Methyl-N-methyl-N-(2-phenyl-2H-pyrazol-3-yl)-benzene sulfonamide <-> H2O + NADP+ + 4-Hydroxymethyl-N-methyl-N-(2-phenyl-2H-pyrazol-3-yl)-benzene sulfonamide (SABIO-RK)

Homo sapiens: With NADH or NADPH as one donor, and incorporation of one atom of oxygen (EC 1.14.13), CYP2C9 (P11712). Source: Sulfaphenazole derivatives as tools for comparing cytochrome P450 2C5 and human cytochromes P450 2Cs: identification of a new high affinity substrate common to those enzymes (PMID 12767217).
  NADPH + 4-Methyl-N-methyl-N-(2-phenyl-2H-pyrazol-3-yl)-benzene sulfonamide + O2 => NADP+ + 4-Hydroxymethyl-N-methyl-N-(2-phenyl-2H-pyrazol-3-yl)-benzene sulfonamide + H2O; tissue liver; rate law Michaelis-Menten; recombinant; pH 7.4, 28 °C; concentration(unknown compound) 2e-08 to 1e-07 M, kcat/Km(4-Methyl-N-methyl-N-(2-phenyl-2H-pyrazol-3-yl)-benzene sulfonamide) 5e+04 M^-1 s^-1, kcat 0.5833 ± 0.08333 s^-1, concentration(4-Methyl-N-methyl-N-(2-phenyl-2H-pyrazol-3-yl)-benzene sulfonamide) 0 to 0.0001 M, Km(4-Methyl-N-methyl-N-(2-phenyl-2H-pyrazol-3-yl)-benzene sulfonamide) 1.2e-05 ± 1e-06 M
Homo sapiens: With NADH or NADPH as one donor, and incorporation of one atom of oxygen (EC 1.14.13), CYP2C19 (P33261). Source: Sulfaphenazole derivatives as tools for comparing cytochrome P450 2C5 and human cytochromes P450 2Cs: identification of a new high affinity substrate common to those enzymes (PMID 12767217).
  4-Methyl-N-methyl-N-(2-phenyl-2H-pyrazol-3-yl)-benzene sulfonamide + O2 + NADPH => NADP+ + 4-Hydroxymethyl-N-methyl-N-(2-phenyl-2H-pyrazol-3-yl)-benzene sulfonamide + H2O; tissue liver; rate law Michaelis-Menten; recombinant; pH 7.4, 28 °C; concentration(4-Methyl-N-methyl-N-(2-phenyl-2H-pyrazol-3-yl)-benzene sulfonamide) 0 to 0.0001 M, kcat 0.2667 ± 0.03333 s^-1, concentration(unknown compound) 2e-08 to 1e-07 M, Km(4-Methyl-N-methyl-N-(2-phenyl-2H-pyrazol-3-yl)-benzene sulfonamide) 8e-06 ± 3e-06 M, kcat/Km(4-Methyl-N-methyl-N-(2-phenyl-2H-pyrazol-3-yl)-benzene sulfonamide) 3.333e+04 M^-1 s^-1
Homo sapiens: unspecific monooxygenase (EC 1.14.14.1), CYP2C8 (P10632). Source: Sulfaphenazole derivatives as tools for comparing cytochrome P450 2C5 and human cytochromes P450 2Cs: identification of a new high affinity substrate common to those enzymes (PMID 12767217).
  4-Methyl-N-methyl-N-(2-phenyl-2H-pyrazol-3-yl)-benzene sulfonamide + NADPH + O2 => 4-Hydroxymethyl-N-methyl-N-(2-phenyl-2H-pyrazol-3-yl)-benzene sulfonamide + H2O + NADP+; tissue liver; rate law Michaelis-Menten; recombinant; pH 7.4, 28 °C; kcat/Km(4-Methyl-N-methyl-N-(2-phenyl-2H-pyrazol-3-yl)-benzene sulfonamide) 1667 M^-1 s^-1, kcat 0.06667 ± 0.01667 s^-1, concentration(4-Methyl-N-methyl-N-(2-phenyl-2H-pyrazol-3-yl)-benzene sulfonamide) 0 to 0.0001 M, concentration(unknown compound) 2e-08 to 1e-07 M, Km(4-Methyl-N-methyl-N-(2-phenyl-2H-pyrazol-3-yl)-benzene sulfonamide) 4e-05 ± 5e-06 M
Oryctolagus cuniculus: unspecific monooxygenase (EC 1.14.14.1), CYP2C5 (P00179). Source: Sulfaphenazole derivatives as tools for comparing cytochrome P450 2C5 and human cytochromes P450 2Cs: identification of a new high affinity substrate common to those enzymes (PMID 12767217).
  4-Methyl-N-methyl-N-(2-phenyl-2H-pyrazol-3-yl)-benzene sulfonamide + O2 + NADPH => 4-Hydroxymethyl-N-methyl-N-(2-phenyl-2H-pyrazol-3-yl)-benzene sulfonamide + NADP+ + H2O; tissue liver; rate law Michaelis-Menten; pH 7.4, 28 °C; Km(4-Methyl-N-methyl-N-(2-phenyl-2H-pyrazol-3-yl)-benzene sulfonamide) 1.3e-05 ± 8e-06 M, concentration(unknown compound) 2e-08 M, kcat/Km(4-Methyl-N-methyl-N-(2-phenyl-2H-pyrazol-3-yl)-benzene sulfonamide) 1.167e+05 M^-1 s^-1, concentration(4-Methyl-N-methyl-N-(2-phenyl-2H-pyrazol-3-yl)-benzene sulfonamide) 0 to 0.0001 M, kcat 1.5 ± 0.3333 s^-1